Left side:
- dTDP-4-amino-4,6-dideoxy-alpha-D-glucose [dTDP-4-amino-4,6-dideoxy-α-D-glucose(1−)]: CHEBI:68501; formula C16H26N3O14P2, charge -1; SMILES Cc1cn([C@H]2C[C@H](O)[C@@H](COP(=O)([O-])OP(=O)([O-])O[C@H]3O[C@H](C)[C@@H]([NH3+])[C@H](O)[C@H]3O)O2)c(=O)[nH]c1=O
- (6R)-10-formyltetrahydrofolate [(6R)-10-formyltetrahydrofolate(2−)]: CHEBI:195366; formula C20H21N7O7, charge -2; SMILES Nc1nc2c(c(=O)[nH]1)N[C@@H](CN(C=O)c1ccc(C(=O)N[C@@H](CCC(=O)[O-])C(=O)[O-])cc1)CN2
Right side:
- dTDP-4-formamido-4,6-dideoxy-alpha-D-glucose [dTDP-4-formamido-4,6-dideoxy-α-D-glucose(2−)]: CHEBI:138034; formula C17H25N3O15P2, charge -2; SMILES Cc1cn([C@H]2C[C@H](O)[C@@H](COP(=O)([O-])OP(=O)([O-])O[C@H]3O[C@H](C)[C@@H](NC=O)[C@H](O)[C@H]3O)O2)c(=O)[nH]c1=O
- (6S)-5,6,7,8-tetrahydrofolate [(6S)-5,6,7,8-tetrahydrofolate(2−)]: CHEBI:57453; formula C19H21N7O6, charge -2; SMILES Nc1nc2c(c(=O)[nH]1)N[C@@H](CNc1ccc(C(=O)N[C@@H](CCC(=O)[O-])C(=O)[O-])cc1)CN2
- H(+) [hydron]: CHEBI:15378; formula H, charge 1; SMILES [H+]
Reaction SMILES (left to right): CC1=CN([C@H]2C[C@H](O)[C@@H](COP(=O)([O-])OP(=O)([O-])O[C@H]3O[C@H](C)[C@@H]([NH3+])[C@H](O)[C@H]3O)O2)C(=O)NC1=O.[H]C(=O)N(C[C@H]1CNC2=C(N1)C(=O)NC(N)=N2)C1=CC=C(C(=O)N[C@@H](CCC(=O)[O-])C(=O)[O-])C=C1>>[H]C(=O)N[C@H]1[C@H](O)[C@@H](O)[C@@H](OP(=O)([O-])OP(=O)([O-])OC[C@H]2O[C@@H](N3C=C(C)C(=O)NC3=O)C[C@@H]2O)O[C@@H]1C.NC1=NC2=C(N[C@@H](CNC3=CC=C(C(=O)N[C@@H](CCC(=O)[O-])C(=O)[O-])C=C3)CN2)C(=O)N1.[H+]
Status: approved, chemically balanced.

Enzymes curated in Swiss-Prot (3 proteins, 3 organisms):
- Mycobacterium tuberculosis (strain ATCC 25618 / H37Rv): Rv3404c, dTDP-4-amino-4,6-dideoxyglucose formyltransferase (P9WKZ3; experimental; PMID:28665588)
- Mycobacterium bovis (strain ATCC BAA-935 / AF2122/97): BQ2027_MB3438C, dTDP-4-amino-4,6-dideoxyglucose formyltransferase (P65074; by similarity)
- Mycobacterium tuberculosis (strain CDC 1551 / Oshkosh): MT3512, dTDP-4-amino-4,6-dideoxyglucose formyltransferase (P9WKZ2; by similarity)

Literature: PMID:30666752, PMID:28665588, PMID:31867814

These participants make up RHEA:54032: dTDP-4-amino-4,6-dideoxy-alpha-D-glucose + (6R)-10-formyltetrahydrofolate = dTDP-4-formamido-4,6-dideoxy-alpha-D-glucose + (6S)-5,6,7,8-tetrahydrofolate + H(+)
Cross-references: MetaCyc RXN-19790
